Class: catalytic receptor

Members:
1. integrin, alpha 1 subunit: ITGA1 (integrin subunit alpha 1)
2. integrin, alpha 2 subunit (CD49B, alpha 2 subunit of VLA-2 receptor): ITGA2 (integrin subunit alpha 2)
3. integrin, alpha IIb subunit (platelet glycoprotein IIb of IIb/IIIa complex, antigen CD41): ITGA2B (integrin subunit alpha 2b)
4. integrin, alpha 3 subunit (antigen CD49C, alpha 3 subunit of VLA-3 receptor): ITGA3 (integrin subunit alpha 3)
5. integrin, alpha 4 subunit (antigen CD49D, alpha 4 subunit of VLA-4 receptor): ITGA4 (integrin subunit alpha 4)
6. integrin, alpha 5 subunit (fibronectin receptor, alpha polypeptide): ITGA5 (integrin subunit alpha 5)
7. integrin, alpha 6 subunit: ITGA6 (integrin subunit alpha 6)
8. integrin, alpha 7 subunit: ITGA7 (integrin subunit alpha 7)
9. integrin, alpha 8 subunit: ITGA8 (integrin subunit alpha 8)
10. integrin, alpha 9 subunit: ITGA9 (integrin subunit alpha 9)
11. integrin, alpha 10 subunit: ITGA10 (integrin subunit alpha 10)
12. integrin, alpha 11 subunit: ITGA11 (integrin subunit alpha 11)
13. integrin, alpha D subunit: ITGAD (integrin subunit alpha D)
14. integrin, alpha E subunit (antigen CD103, human mucosal lymphocyte antigen 1; alpha polypeptide): ITGAE (integrin subunit alpha E)
15. integrin, alpha L subunit (antigen CD11A (p180), lymphocyte function-associated antigen 1; alpha polypeptide): ITGAL (integrin subunit alpha L)
16. integrin, alpha M subunit (complement component 3 receptor 3 subunit): ITGAM (integrin subunit alpha M)
17. integrin, alpha V subunit: ITGAV (integrin subunit alpha V)
18. integrin, alpha X subunit (complement component 3 receptor 4 subunit): ITGAX (integrin subunit alpha X)
19. integrin, beta 1 subunit (fibronectin receptor, beta polypeptide, antigen CD29 includes MDF2, MSK12): ITGB1 (integrin subunit beta 1)
20. integrin, beta 2 subunit (complement component 3 receptor 3 and 4 subunit): ITGB2 (integrin subunit beta 2)
21. integrin, beta 3 subunit (platelet glycoprotein IIIa, antigen CD61): ITGB3 (integrin subunit beta 3)
22. integrin, beta 4 subunit: ITGB4 (integrin subunit beta 4)
23. integrin, beta 5 subunit: ITGB5 (integrin subunit beta 5)
24. integrin, beta 6 subunit: ITGB6 (integrin subunit beta 6)
25. integrin, beta 7 subunit: ITGB7 (integrin subunit beta 7)
26. integrin, beta 8 subunit: ITGB8 (integrin subunit beta 8)
27. integrin α1β1, subunit integrin, alpha 1 subunit|integrin, beta 1 subunit (fibronectin receptor, beta polypeptide, antigen CD29 includes MDF2, MSK12)
28. integrin α2β1, subunit integrin, alpha 2 subunit (CD49B, alpha 2 subunit of VLA-2 receptor)|integrin, beta 1 subunit (fibronectin receptor, beta polypeptide, antigen CD29 includes MDF2, MSK12)
29. integrin αIIbβ3, subunit integrin, alpha IIb subunit (platelet glycoprotein IIb of IIb/IIIa complex, antigen CD41)|integrin, beta 3 subunit (platelet glycoprotein IIIa, antigen CD61)
30. integrin α4β1, subunit integrin, alpha 4 subunit (antigen CD49D, alpha 4 subunit of VLA-4 receptor)|integrin, beta 1 subunit (fibronectin receptor, beta polypeptide, antigen CD29 includes MDF2, MSK12)
31. integrin α4β7, subunit integrin, alpha 4 subunit (antigen CD49D, alpha 4 subunit of VLA-4 receptor)|integrin, beta 7 subunit
32. integrin α5β1, subunit integrin, alpha 5 subunit (fibronectin receptor, alpha polypeptide)|integrin, beta 1 subunit (fibronectin receptor, beta polypeptide, antigen CD29 includes MDF2, MSK12)
33. integrin α6β1, subunit integrin, alpha 6 subunit|integrin, beta 1 subunit (fibronectin receptor, beta polypeptide, antigen CD29 includes MDF2, MSK12)
34. integrin α10β1, subunit integrin, alpha 10 subunit|integrin, beta 1 subunit (fibronectin receptor, beta polypeptide, antigen CD29 includes MDF2, MSK12)
35. integrin α11β1, subunit integrin, alpha 11 subunit|integrin, beta 1 subunit (fibronectin receptor, beta polypeptide, antigen CD29 includes MDF2, MSK12)
36. integrin αEβ7, subunit integrin, alpha E subunit (antigen CD103, human mucosal lymphocyte antigen 1; alpha polypeptide)|integrin, beta 7 subunit
37. integrin αLβ2, subunit integrin, alpha L subunit (antigen CD11A (p180), lymphocyte function-associated antigen 1; alpha polypeptide)|integrin, beta 2 subunit (complement component 3 receptor 3 and 4 subunit)
38. integrin αVβ3, subunit integrin, alpha V subunit|integrin, beta 3 subunit (platelet glycoprotein IIIa, antigen CD61)

Target family: Integrins